MNXR157348: Fatty Acid Beta Oxidation (C16:1->C14:1), Mitochondrial

Reaction: NADH + (7Z)-tetradecenoyl-CoA + acetyl-CoA + FADH2 + 3 H(+) = FAD + (9Z)-hexadecenoyl-CoA + CoA + NAD(+) + H2O
Mass and charge balanced.
Compounds:
- NADH (MNXM10; chebi:57945), C21H27N7O14P2, charge -2, SMILES NC(=O)C1=CN([C@@H]2O[C@H](COP(=O)([O-])OP(=O)([O-])OC[C@H]3O[C@@H](N4C=NC5=C4N=CN=C5N)[C@H](O)[C@@H]3O)[C@@H](O)[C@H]2O)C=CC1
- (7Z)-tetradecenoyl-CoA (MNXM1102104; chebi:232643), C35H56N7O17P3S, charge -4, SMILES CCCCCC/C=C\CCCCCC(=O)SCCNC(=O)CCNC(=O)[C@H](O)C(C)(C)COP(=O)([O-])OP(=O)([O-])OC[C@H]1O[C@@H](N2C=NC3=C2N=CN=C3N)[C@H](O)[C@@H]1OP(=O)([O-])[O-]
- acetyl-CoA (MNXM1104266; chebi:57288), C23H34N7O17P3S, charge -4, SMILES CC(=O)SCCNC(=O)CCNC(=O)[C@H](O)C(C)(C)COP(=O)([O-])OP(=O)([O-])OC[C@H]1O[C@@H](N2C=NC3=C2N=CN=C3N)[C@H](O)[C@@H]1OP(=O)([O-])[O-]
- FADH2 (MNXM1105762; chebi:58307), C27H33N9O15P2, charge -2, SMILES CC1=CC2=C(C=C1C)N(C[C@H](O)[C@H](O)[C@H](O)COP(=O)([O-])OP(=O)([O-])OC[C@H]1O[C@@H](N3C=NC4=C3N=CN=C4N)[C@H](O)[C@@H]1O)C1=C(N2)C(=O)NC(=O)N1
- H(+) (MNXM1; mnx:PROTON), H, charge 1, SMILES [H+]
- FAD (MNXM1364149; chebi:57692), C27H33N9O15P2, charge 0, SMILES CC1=CC2=C(C=C1C)N(C[C@H](O)[C@H](O)[C@H](O)COP(=O)(O)OP(=O)(O)OC[C@H]1O[C@@H](N3C=NC4=C3N=CN=C4N)[C@H](O)[C@@H]1O)C1=NC(=O)NC(=O)C1=N2
- (9Z)-hexadecenoyl-CoA (MNXM1364251; chebi:61540), C37H60N7O17P3S, charge -4, SMILES CCCCCC/C=C\CCCCCCCC(=O)SCCNC(=O)CCNC(=O)[C@H](O)C(C)(C)COP(=O)([O-])OP(=O)([O-])OC[C@H]1O[C@@H](N2C=NC3=C2N=CN=C3N)[C@H](O)[C@@H]1OP(=O)([O-])[O-]
- CoA (MNXM727276; chebi:57287), C21H32N7O16P3S, charge -4, SMILES CC(C)(COP(=O)([O-])OP(=O)([O-])OC[C@H]1O[C@@H](N2C=NC3=C2N=CN=C3N)[C@H](O)[C@@H]1OP(=O)([O-])[O-])[C@@H](O)C(=O)NCCC(=O)NCCS
- NAD(+) (MNXM8; chebi:57540), C21H26N7O14P2, charge -1, SMILES NC(=O)C1=CC=C[N+]([C@@H]2O[C@H](COP(=O)([O-])OP(=O)([O-])OC[C@H]3O[C@@H](N4C=NC5=C4N=CN=C5N)[C@H](O)[C@@H]3O)[C@@H](O)[C@H]2O)=C1
- H2O (WATER; mnx:WATER), H2O, charge 0, SMILES [H]O[H]

The same reaction in each source database:
- BiGG FAOXC161C141m (Fatty Acid Beta Oxidation (C16:1->C14:1), Mitochondrial): Acetyl-CoA + Flavin adenine dinucleotide reduced + H+ + Nicotinamide adenine dinucleotide - reduced + 7-Tetradecenoyl Coenzyme A = Coenzyme A + Flavin adenine dinucleotide oxidized + H2O H2O + Nicotinamide adenine dinucleotide + Hexadecenoyl-CoA (n-C16:1CoA)
